Terpenoid biosynthesis in Citrus sinensis (Sweet orange) (Citrus aurantium var. sinensis)

Class: Secondary metabolite biosynthesis

Member: (1S)-1,7-diacetoxy-luvungin A aldo-keto reductase, gene AKR, UniProt P0DXG9, EC 1.1.1.-
  (1S)-1,7-diacetoxy-luvungin A + AH2 + H2O => (1R,2R,3S,8R,10R,11R,15S,16S)-3-(acetyloxy)-15-[(4R)-4-[(2S)-3,3-dimethyloxiran-2-yl]-1,4-dihydroxybutan-2-yl]-2,7,7,11,16-pentamethyl-5-oxo-6-oxatetracyclo[9.7.0.0(2,8).0(12,16)]octadec-12-en-10-yl acetate + acetate + A + H(+) [RHEA:80339] PMID:36701471
  Function: Aldo-keto reductase involved in the biosynthesis of limonoids triterpene natural products such as limonin, a compound with insecticidal activity responsible for the bitter taste in citrus (PubMed:36701471). Can use (1S)-1,7-diacetoxy-luvungin A as substrate (PubMed:36701471).
  Evidence for the pathway: experimental (PMID:36701471)
Member: Luvungin A synthase CYP716AC1, gene CYP716AC1, UniProt A0A067ELB0, EC 1.14.14.-
  (21S)-21-acetoxyl-apo-melianone + reduced [NADPH--hemoprotein reductase] + O2 => luvungin A + oxidized [NADPH--hemoprotein reductase] + H2O + H(+) [RHEA:80311] PMID:36701471
  Cofactors: heme
  Location: Membrane; Single-pass membrane protein
  Evidence for the pathway: experimental (PMID:36701471)
Member: Cytochrome P450 family 716 subfamily AD polypeptide 2, gene CYP716AD2, UniProt A0A067DE75, EC 1.14.14.-
  (1R,2R,3S,8R,10R,11R,15S,16S)-3-(acetyloxy)-15-[(4R)-4-[(2S)-3,3-dimethyloxiran-2-yl]-1,4-dihydroxybutan-2-yl]-2,7,7,11,16-pentamethyl-5-oxo-6-oxatetracyclo[9.7.0.0(2,8).0(12,16)]octadec-12-en-10-yl acetate + reduced [NADPH--hemoprotein reductase] + O2 => (1R,2R,3S,8R,10R,11R,15S,16S)-3-(acetyloxy)-15-(1-hydroxy-4-oxobutan-2-yl)-2,7,7,11,16-pentamethyl-5-oxo-6-oxatetracyclo[9.7.0.0(2,8).0(12,16)]octadec-12-en-10-yl acetate + 2-methylpropanoate + oxidized [NADPH--hemoprotein reductase] + H2O + 2 H(+) [RHEA:80347] PMID:36701471
  Cofactors: heme
  Location: Membrane; Single-pass membrane protein
  Function: Monooxygenase involved in the biosynthesis of limonoids triterpene natural products such as limonin, a compound with insecticidal activity responsible for the bitter taste in citrus (PubMed:36701471). Catalyzes the formation of (1R,2R,3S,8R,10R,11R,15S,16S)-3-(acetyloxy)-15-(1-hydroxy-4-oxobutan-2-yl)-2,7,7,11,16-pentamethyl-5-oxo-6-oxatetracyclo[9.7.0.0(2,8).0(12,16)]octadec-12-en-10-yl acetate (PubMed:36701471).
  Evidence for the pathway: experimental (PMID:36701471)
Member: Melianol synthase CYP71BQ4, gene CYP71BQ4, UniProt A0A067F4I6, EC 1.14.14.-
  dihydroniloticin + 2 reduced [NADPH--hemoprotein reductase] + 2 O2 => melianol + 2 oxidized [NADPH--hemoprotein reductase] + 3 H2O + 2 H(+) [RHEA:80283] PMID:31371503
  Cofactors: heme
  Location: Membrane; Single-pass membrane protein
  Function: Monooxygenase involved in the biosynthesis of limonoids triterpene natural products such as limonin, a compound with insecticidal activity responsible for the bitter taste in citrus (PubMed:31371503). Catalyzes the conversion of dihydroniloticin to the protolimonoid melianol (PubMed:31371503).
  Evidence for the pathway: experimental (PMID:31371503)
Member: Dihydroniloticin synthase CYP71CD1, gene CYP71CD1, UniProt A0A067GFT7, EC 1.14.14.-
  tirucalla-7,24-dien-3beta-ol + 2 reduced [NADPH--hemoprotein reductase] + 2 O2 => dihydroniloticin + 2 oxidized [NADPH--hemoprotein reductase] + 2 H2O + 2 H(+) [RHEA:80279] PMID:31371503
  Cofactors: heme
  Location: Membrane; Single-pass membrane protein
  Function: Monooxygenase involved in the biosynthesis of limonoids triterpene natural products such as limonin, a compound with insecticidal activity responsible for the bitter taste in citrus (PubMed:31371503). Catalyzes the conversion of tirucalladienol to dihydroniloticin (PubMed:31371503).
  Evidence for the pathway: experimental (PMID:31371503)
Member: (1S)-1-hydroxy-luvungin A synthase CYP88A37, gene CYP88A37, UniProt A0A067DT54, EC 1.14.14.-
  luvungin A + reduced [NADPH--hemoprotein reductase] + O2 => (1S)-1-hydroxy-luvungin A + oxidized [NADPH--hemoprotein reductase] + H2O + H(+) [RHEA:80319] PMID:36701471
  Cofactors: heme
  Location: Membrane; Single-pass membrane protein
  Function: Monooxygenase involved in the biosynthesis of limonoids triterpene natural products such as limonin, a compound with insecticidal activity responsible for the bitter taste in citrus (PubMed:36701471). Catalyzes the conversion of luvungin A to (1S)-1-hydroxy-luvungin A (PubMed:36701471).
  Evidence for the pathway: experimental (PMID:36701471)
Member: 7,8-epoxymelianol synthase CYP88A51, gene CYP88A51, UniProt A0A067E1K2, EC 1.14.14.-
  melianol + reduced [NADPH--hemoprotein reductase] + O2 => 7,8-epoxymelianol + oxidized [NADPH--hemoprotein reductase] + H2O + H(+) [RHEA:80291] PMID:36701471
  Cofactors: heme
  Location: Membrane; Single-pass membrane protein
  Evidence for the pathway: experimental (PMID:36701471)
Member: Limonoid 1-O-acetyltransferse, gene L1AT, UniProt A0A067DKP1, EC 2.1.1.-
  (1S)-1-hydroxy-luvungin A + acetyl-CoA => (1S)-1-acetoxy-luvungin A + CoA [RHEA:80323] PMID:36701471
  Evidence for the pathway: experimental (PMID:36701471)
Member: Limonoid 21-O-acetyltransferse, gene L21AT, UniProt A0A067EES0, EC 2.1.1.-
  isomeliandiol + acetyl-CoA => 21-O-acetyl-isomeliandiol + CoA [RHEA:80303] PMID:36701471
  Function: Acetyltransferase involved in the biosynthesis of limonoids triterpene natural products such as limonin, a compound with insecticidal activity responsible for the bitter taste in citrus (PubMed:36701471). Catalyzes the formation of 21-O-acetyl-isomeliandiol from isomeliandiol (PubMed:36701471).
  Evidence for the pathway: experimental (PMID:36701471)
Member: Limonoid 7-O-acetyltransferse, gene L7AT, UniProt A0A067ETA8, EC 2.1.1.-
  (1S)-1-acetoxy-luvungin A + acetyl-CoA => (1S)-1,7-diacetoxy-luvungin A + CoA [RHEA:80331] PMID:36701471
  Function: Acetyltransferase involved in the biosynthesis of limonoids triterpene natural products such as limonin, a compound with insecticidal activity responsible for the bitter taste in citrus (PubMed:36701471). Catalyzes the formation of (1S)-1,7-diacetoxy-luvungin A from (1S)-1-acetoxy-luvungin A (PubMed:36701471).
  Evidence for the pathway: experimental (PMID:36701471)
Member: Kihadalactone A synthase LFS, gene LFS, UniProt P0DXH0, EC 1.14.11.-
  (1R,2R,3S,8R,10R,11R,15S,16S)-3-(acetyloxy)-15-(1-hydroxy-4-oxobutan-2-yl)-2,7,7,11,16-pentamethyl-5-oxo-6-oxatetracyclo[9.7.0.0(2,8).0(12,16)]octadec-12-en-10-yl acetate + 2-oxoglutarate + O2 => kihadalactone A + succinate + CO2 + 2 H2O [RHEA:80355] PMID:36701471
  Cofactors: Fe(2+)
  Function: 2-oxoglutarate-Fe(II) type oxidoreductase involved in the biosynthesis of limonoids triterpene natural products such as limonin, a compound with insecticidal activity responsible for the bitter taste in citrus (PubMed:36701471). Catalyzes the formation of kihadalactone A (PubMed:36701471).
  Evidence for the pathway: experimental (PMID:36701471)
Member: Protoglabretal synthase MOI1, gene MOI1, UniProt A0A067DFU5, EC 5.3.3.-
  7,8-epoxymelianol => protoglabretal [RHEA:80299] PMID:36701471
  Location: Membrane; Multi-pass membrane protein
  Function: Isomerase involved in the biosynthesis of glabretanes triterpene natural products such as glabretal, a component with in vitro antiproliferative properties on lymphocytes (PubMed:36701471). Catalyzes the conversion of 7,8-epoxymelianol to protoglabretal via skeletal rearrangements (PubMed:36701471).
  Evidence for the pathway: experimental (PMID:36701471)
Member: Isomeliandiol synthase MOI2, gene MOI2, UniProt A0A067E3D8, EC 5.3.3.-
  7,8-epoxymelianol => isomeliandiol [RHEA:80295] PMID:36701471
  Location: Membrane; Multi-pass membrane protein
  Evidence for the pathway: experimental (PMID:36701471)
Member: Tirucalladienol synthase OSC1, gene OSC1, UniProt A0A067ECN5, EC 5.4.99.56
  (S)-2,3-epoxysqualene => tirucalla-7,24-dien-3beta-ol [RHEA:31887] PMID:31371503
  Evidence for the pathway: experimental (PMID:31371503)
Member: Beta-amyrin synthase OSC2, gene OSC2, UniProt A0A067FI21, EC 5.4.99.39
  (S)-2,3-epoxysqualene => beta-amyrin [RHEA:31007] PMID:31371503
  Function: Oxidosqualene cyclase catalyzing the conversion of 2,3-oxidosqualene (2,3-epoxysqualene) to beta-amyrin, a pentacyclic triterpenoid with anti-inflammatory properties.
  Evidence for the pathway: experimental (PMID:31371503)
Member: Lupeol synthase OSC3, gene OSC3, UniProt A0A067DDU9, EC 5.4.99.41
  (S)-2,3-epoxysqualene => lupeol [RHEA:31383] PMID:31371503
  Evidence for the pathway: experimental (PMID:31371503)
Member: (21S)-21-acetoxyl-apo-melianone synthase SDR, gene SDR, UniProt A0A067FT93, EC 1.1.1.-
  21-O-acetyl-isomeliandiol + A => (21S)-21-acetoxyl-apo-melianone + AH2 [RHEA:80307] PMID:36701471
  Evidence for the pathway: experimental (PMID:36701471)
Member: Terpene synthase 1, gene TPS1, UniProt D0UZK2, EC 4.2.3.73
  (2E,6E)-farnesyl diphosphate => (+)-valencene + diphosphate [RHEA:29511] PMID:14617067, PMID:21818683
  Cofactors: Mg(2+), Mn(2+)
  Evidence for the pathway: experimental (PMID:14617067)
